Prostaglandin D2 (cpd00527) in ModelSEED biochemistry

formula C20H31O5, charge -1, mass 351.0; SMILES CCCCC[C@H](O)/C=C/[C@H]1C(=O)C[C@H](O)[C@@H]1C/C=C\CCCC(=O)[O-]; InChIKey BHMBVRSPMRCCGG-OUTUXVNYSA-M

Synonyms: (5Z,13E)-(15S)-9alpha,15-Dihydroxy-11-oxoprosta-5,13-dienoate; (5Z,13E,15S)-9alpha,15-Dihydroxy-11-oxoprosta-5,13-dienoate; (5Z,13E,15S)-9alpha,15-dihydroxy-11-oxoprosta-5,13-dien-1-oate; (5z,13e)-(15s)-9-alpha,15-dihydroxy-11-oxoprosta-5,13-dienoate; PGD2; prostaglandin D2 anion

KEGG C00696; MetaCyc 5Z13E-15S-9-ALPHA15-DIHYDROXY-11-O; ChEBI 57406; BiGG prostgd2

Formed in:
- Prostaglandin H2 => Prostaglandin D2 (rxn01623, EC 5.3.99.2)
- NADP + PGF2a <=> NADPH + H+ + Prostaglandin D2 (rxn01942, EC 1.1.1.188)
- 11-epi-PGF2a => 2 H+ + Prostaglandin D2 (rxn02017, EC 1.1.1.188)
- NADP + 11-epi-PGF2a <=> NADPH + H+ + Prostaglandin D2 (rxn11966, EC 1.1.1.188)
- Prostaglandin D2 [inside] <=> Prostaglandin D2 [outside] (rxn31832)
- H2O + prostaglandin D2-1-glycerol ester => H+ + Glycerol + Prostaglandin D2 (rxn52078)
- NADPH + 2 H+ + prostaglandin K2 => NADP + Prostaglandin D2 (rxn60727)
Consumed in:
- NADP + Prostaglandin D2 <=> NADPH + H+ + (5Z,13E)-9alpha-Hydroxy-11,15-dioxoprosta-5,13-dienoate (rxn02018, EC 1.1.1.196)
- Prostaglandin D2 => H2O + PGJ2 (rxn02019)
- Prostaglandin D2 => 15-dehydro-13,14-dihydro-prostaglandin D2 (rxn57320)
- Prostaglandin D2 => 2,3-dinor-11-epi-prostaglandin F2alpha (rxn60265)